MNXR168517: reaction in the MetaNetX namespace

Reaction: a 1,3-diacylglycerol + a 1-acylglycerol = a triacylglycerol + glycerol
Not balanced or not checked.
Compounds:
- a 1,3-diacylglycerol (MNXM728235; chebi:47777), C5H6O5*2, charge 0, SMILES [*]C(=O)OCC(O)COC([*])=O
- a 1-acylglycerol (MNXM733609; chebi:35759), C4H7O4*, charge 0, SMILES [*]C(=O)OCC(O)CO
- a triacylglycerol (MNXM732992; chebi:17855), C6H5O6*3, charge 0, SMILES [*]C(=O)OCC(COC([*])=O)OC([*])=O
- glycerol (MNXM89612; chebi:17754), C3H8O3, charge 0, SMILES OCC(O)CO

The same reaction in each source database:
- Rhea 44440: a 1-acylglycerol + a 1,3-diacylglycerol = a triacylglycerol + glycerol
